EC 1.14.14.32: 17alpha-hydroxyprogesterone deacetylase (BRENDA) (part 3 of 3)

Szabo, N.; Ajdukovic, J.J.; Djurendic, E.A.; Sakac, M.N.; Ignath, I.; Gardi, J.; Mahmoud, G.; Klisuric, O.R.; Jovanovic-Santa, S.; Penov Gasi, K.M.; Szecsi, M. Determination of 17alpha-hydroxylase-C17,20-lyase (P45017alpha) enzyme activities and their inhibition by selected steroidal picolyl and picolinylidene compounds (2015), Acta Biol. Hung., 66, 41-51.
Organisms: Rattus norvegicus
Substrates and products: 17alpha-hydroxyprogesterone + [reduced NADPH-hemoprotein reductase] + O2 -> androstenedione + acetate + [oxidized NADPH-hemoprotein reductase] + H2O; 17alpha-picolyl-androst-4-en-3beta,17beta-diol + [reduced NADPH-hemoprotein reductase] + O2 -> ? + acetate + [oxidized NADPH-hemoprotein reductase] + H2O (product: 66% conversion in 17,20-lyase reaction); 17beta-hydroxy-17alpha-picolyl-androst-4-en-3-one + [reduced NADPH-hemoprotein reductase] + O2 -> ? + acetate + [oxidized NADPH-hemoprotein reductase] + H2O (product: 73% conversion in 17,20-lyase reaction); the enzyme catalyses two independent reactions at the same active site, the 17-hydroxylation of pregnenolone and progesterone (reaction of EC 1.14.14.19), and the conversion of the 17-hydroxylated products via a 17,20-lyase reaction. The C17,20-lyase reaction is rate limiting, and 525% of the 17OH-progesterone product is converted to 4-en-dione
Inhibitors (-): 17(E)-picolinyliden-androst-4-en-3beta-ol; 17(E)-picolinyliden-androst-5-en-3beta-ol; abiraterone; ketoconazole; picolyl derivatives exert no significant inhibition either on the 17alpha-hydroxylase or the C17,20-lyase activities
IC50: 0.000012 mM for abiraterone (C17,20-lyase activity, pH 7.3, 37°C); 0.00032 mM for ketoconazole (C17,20-lyase activity, pH 7.3, 37°C); 0.0082 mM for 17(E)-picolinyliden-androst-5-en-3beta-ol (C17,20-lyase activity, pH 7.3, 37°C); 0.014 mM for 17(E)-picolinyliden-androst-4-en-3beta-ol (C17,20-lyase activity, pH 7.3, 37°C)
Source tissue: testis
Organic solvents: dimethyl sulfoxide (5% v/v, no significant reduction of activity); propylene glycol (3% v/v, no significant reduction of activity)

Yoshimoto, F.K.; Auchus, R.J. The diverse chemistry of cytochrome P450 17A1 (P450c17, CYP17A1) (2015), J. Steroid Biochem. Mol. Biol., 151, 52-65.
Organisms: Homo sapiens
Protein: CYP17A1 (P05093)
Natural substrates and products: 17-hydroxy-5alpha-pregnan-3alpha-ol-20-one + [reduced NADPH-hemoprotein reductase] + O2 -> androsterone + [oxidized NADPH-hemoprotein reductase] + H2O; 17alpha-hydroxy-5alpha-dihydroprogesterone + [reduced NADPH-hemoprotein reductase] + O2 -> 5alpha-androstanedione + acetate + [oxidized NADPH-hemoprotein reductase] + H2O; 5alpha-dihydroprogesterone + [reduced NADPH-hemoprotein reductase] + O2 -> 17alpha-hydroxy-5alpha-dihydroprogesterone + [oxidized NADPH-hemoprotein reductase] + H2O; 5alpha-pregnan-3alpha-ol-20-one + [reduced NADPH-hemoprotein reductase] + O2 -> 17-hydroxy-5alpha-pregnan-3alpha-ol-20-one + [oxidized NADPH-hemoprotein reductase] + H2O; pregnenolone + [reduced NADPH-hemoprotein reductase] + O2 -> 17alpha-hydroxypregnenolone + [oxidized NADPH-hemoprotein reductase] + H2O; progesterone + [reduced NADPH-hemoprotein reductase] + O2 -> 17alpha-hydroxyprogesterone + [oxidized NADPH-hemoprotein reductase] + H2O
Substrates and products: the enzyme shows also about 20% 16alpha-hydroxylase activity and some 21alpha-hydroxylase activity with progesterone
Source tissue: adrenal gland; brain; gonad; heart; placenta
Names used: 17alpha-hydroxylase; CYP17A1; cytochrome P450 17A1; P450c17

Kuzikov, A.V.; Dugin, N.O.; Stulov, S.V.; Shcherbinin, D.S.; Zharkova, M.S.; Tkachev, Y.V.; Timofeev, V.P.; Veselovsky, A.V.; Shumyantseva, V.V.; Misharin, A.Y. Novel oxazolinyl derivatives of pregna-5,17(20)-diene as 17alpha-hydroxylase/17,20-lyase (CYP17A1) inhibitors (2014), Steroids, 88, 66-71.
Organisms: Homo sapiens
Natural substrates and products: pregnenolone + [reduced NADPH-hemoprotein reductase] + O2 -> 17alpha-hydroxypregnenolone + [oxidized NADPH-hemoprotein reductase] + H2O; progesterone + [reduced NADPH-hemoprotein reductase] + O2 -> 17alpha-hydroxyprogesterone + [oxidized NADPH-hemoprotein reductase] + H2O
Inhibitors (-): 2'-[[(E)-3beta-hydroxyandrost-5-en-17-ylidene]methyl]-4',4'-dimethyl-4',5'-dihydro-1',3'-oxazole; 2'-[[(E)-3beta-hydroxyandrost-5-en-17-ylidene]methyl]-4',5'-dihydro-1',3'-oxazole; abiraterone (i.e. 17-(pyridin-3-yl)androsta-5,16-dien-3beta-ol); TOK-001
IC50: 0.0009 mM for 2'-[[(E)-3beta-hydroxyandrost-5-en-17-ylidene]methyl]-4',5'-dihydro-1',3'-oxazole (at pH 7.4 and 37°C); 0.0013 mM for abiraterone (at pH 7.4 and 37°C); 0.013 mM for 2'-[[(E)-3beta-hydroxyandrost-5-en-17-ylidene]methyl]-4',4'-dimethyl-4',5'-dihydro-1',3'-oxazole (at pH 7.4 and 37°C)
Names used: 17alpha-hydroxylase/17,20-lyase; CYP17A1

Mak, P.J.; Gregory, M.C.; Sligar, S.G.; Kincaid, J.R. Resonance Raman spectroscopy reveals that substrate structure selectively impacts the heme-bound diatomic ligands of CYP17 (2014), Biochemistry, 53, 90-100.
Organisms: Homo sapiens
Protein: CYP17A1 (P05093) (cf. EC 1.14.14.19)
Crystal structure: resonance Raman spectroscopy of ferric form reveals that binding of substrate causes variable degrees of conversion from the low spin to high spin state, with the nonhydroxylated progesterone and pregnenolone yielding almost complete high spin form, while the two hydroxylated substrates (17-hydroxyprogesterone and 17-hydroxypregnenolone) give only about a 60% conversion to high spin. The heme structure and its interactions with the active site protein residues remain constant for all four substrates

Peng, H.M.; Im, S.C.; Pearl, N.M.; Turcu, A.F.; Rege, J.; Waskell, L.; Auchus, R.J. Cytochrome b5 Activates the 17,20-lyase activity of human cytochrome P450 17A1 by increasing the coupling of NADPH consumption to androgen production (2016), Biochemistry, 55, 4356-4365.
Organisms: Homo sapiens
Protein: CYP17A1 (P05093)
Substrates and products: 17alpha-hydroxypregnenolone + [reduced NADPH-hemoprotein reductase] + O2 -> 3beta-hydroxyandrost-5-en-17-one + acetate + [oxidized NADPH-hemoprotein reductase] + H2O; 17alpha-hydroxyprogesterone + [reduced NADPH-hemoprotein reductase] + O2 -> androstenedione + acetate + [oxidized NADPH-hemoprotein reductase] + H2O; allopregnanolone + [reduced NADPH-hemoprotein reductase] + O2 -> androstenedione + acetate + [oxidized NADPH-hemoprotein reductase] + H2O
Activators (+): cytochrome b5 (presence of cytochrome b5 markedly stimulates the 17,20-lyase reaction, with little effect on 17-hydroxylation. For the 17-hydroxylase reaction, progesterone oxidation is the most tightly coupled (about 50%) and negligibly changed upon addition of b5. For the 17,20-lyase reactions, b5 markedly increases product formation and coupling in parallel with all substrates, from 6% to 44% with the major substrate 17-hydroxypregnenolone)
Variants: E305G (naturally occurring P450 17A1 mutation, impairs 17,20-lyase activity. Cytochrome b5 fails to rescue the poor coupling with 17-hydroxypregnenolone); R347H (naturally occurring P450 17A1 mutation, impairs 17,20-lyase activity. Cytochrome b5 fails to rescue the poor coupling with 17-hydroxypregnenolone); T306A (mutation in the conserved active-site threonine, both the activity and coupling are markedly decreased with all substrates)
Names used: cytochrome P450 17A1

Huang, X.; Jin, J.; Shen, S.; Xia, Y.; Xu, P.; Zou, X.; Wang, H.; Yi, L.; Wang, Y.; Gao, Q. Modulation of expression of 17-Hydroxylase/17,20 lyase (CYP17) and P450 aromatase (CYP19) by inhibition of MEK1 in a human ovarian granulosa-like tumor cell line (2016), Gynecol. Endocrinol., 32, 201-205.
Organisms: Homo sapiens
Activators (+): PD98059 (inhibitor of the MEK/ERK pathway. Treatment of cells with PD98059 (10 mM) at 24 and 48 h results in significant increases in the protein levels of CYP17. Production of androstenedione and estradiol significantly increases after treatment with PD98059)
Function: physiological function (the MEK/ERK pathway functions to inhibit the production of CYP17, while enhance the production of CYP19 in granulosa cells, probably involving a mechanism depending on c-fos, a downstream target of mitogen and extracellular signal-regulated kinases (MEK/ERK) signaling)
Localisation: nucleus (perinucleus)
Source tissue: granulosa cell; ovary cancer cell line (ovarian granulosa-like tumor cell line, most of the cells are strongly positive for CYP17 and CYP19, especially in the perinuclear region)
Names used: CYP17

Simonov, A.N.; Holien, J.K.; Yeung, J.C.; Nguyen, A.D.; Corbin, C.J.; Zheng, J.; Kuznetsov, V.L.; Auchus, R.J.; Conley, A.J.; Bond, A.M.; Parker, M.W.; Rodgers, R.J.; Martin, L.L. Mechanistic scrutiny identifies a kinetic role for cytochrome b5 regulation of human cytochrome P450c17 (CYP17A1, P450 17A1) (2015), PLoS ONE, 10, e0141252.
Organisms: Homo sapiens
Protein: CYP17A1 (P05093) (cf. EC 1.14.14.19)
Function: physiological function (within living cells there are close interactions between cytochrome P450c17 and cytochrome b5. Residues E48 and E49 in cytochrome b5 are essential for activity, specific protein-protein interactions take place in a lipid membrane. The wild type cytochrome b5, but not a mutated, E48G/E49G cyt b5, alters the kinetics of electron transfer between the electrode and the P450c17)
Names used: cytochrome P450c17

Gonzalez, E.; Guengerich, F.P. Kinetic processivity of the two-step oxidations of progesterone and pregnenolone to androgens by human cytochrome P450 17A1 (2017), J. Biol. Chem., 292, 13168-13185 .
Organisms: Homo sapiens
Protein: CYP17A1 (P05093)
Substrates and products: 17alpha-hydroxypregnenolone + [reduced NADPH-hemoprotein reductase] + O2 -> dehydroepiandrosterone + [oxidized NADPH-hemoprotein reductase] + acetate + H2O; 17alpha-hydroxyprogesterone + [reduced NADPH-hemoprotein reductase] + O2 -> androstenedione + acetate + [oxidized NADPH-hemoprotein reductase] + H2O; P450 17A1 is an inherently distributive enzyme but some processivity is present, i.e. some of the 17alpha-hydroxypregnenolone formed from pregnenolone does not dissociate from P450 17A1 before conversion to dehydroepiandrosterone; pregnenolone + [reduced NADPH-hemoprotein reductase] + 2 O2 -> 3beta-hydroxyandrost-5-en-17-one + acetate + [oxidized NADPH-hemoprotein reductase] + 2 H2O; pregnenolone + [reduced NADPH-hemoprotein reductase] + O2 -> 17alpha-hydroxypregnenolone + [oxidized NADPH-hemoprotein reductase] + H2O; progesterone + [reduced NADPH-hemoprotein reductase] + O2 -> 17alpha-hydroxyprogesterone + [oxidized NADPH-hemoprotein reductase] + H2O; progesterone + [reduced NADPH-hemoprotein reductase] + O2 -> 16alpha-hydroxyprogesterone + [oxidized NADPH-hemoprotein reductase] + H2O (minor product)
Inhibitors (-): (S)-orteronel (three times more inhibitory toward the conversion of 17alpha-hydroxypregnenolone to dehydroepiandrosterone than toward the 17alpha-hydroxylation of pregnenolone. The (S)-enantiomer of orteronel is more inhibitory than the (R) enantiomer)
KM: 0.00049 mM for pregnenolone (lyase reaction, pH 7.4, 37°C, presence of cytochrome b5); 0.0005 mM for pregnenolone (17alpha-hydroxylation, pH 7.4, 37°C); 0.00057 mM for 17alpha-hydroxypregnenolone (lyase reaction, pH 7.4, 37°C); 0.00091 mM for 17alpha-hydroxypregnenolone (lyase reaction, pH 7.4, 37°C, presence of cytochrome b5); 0.0011 mM for progesterone (16alpha-hydroxylation, pH 7.4, 37°C); 0.0011 mM for pregnenolone (17alpha-hydroxylation, pH 7.4, 37°C, presence of cytochrome b5); 0.0029 mM for 17alpha-hydroxyprogesterone (lyase reaction, pH 7.4, 37°C); 0.0043 mM for progesterone (17alpha-hydroxylation, pH 7.4, 37°C, presence of cytochrome b5); 0.0053 mM for progesterone (16alpha-hydroxylation, pH 7.4, 37°C, presence of cytochrome b5); 0.0071 mM for 17alpha-hydroxyprogesterone (lyase reaction, pH 7.4, 37°C, presence of cytochrome b5); 0.0097 mM for progesterone (17alpha-hydroxylation, pH 7.4, 37°C)
kcat: 0.00031 s-1 for 17alpha-hydroxyprogesterone (lyase reaction, pH 7.4, 37°C); 0.0019 s-1 for 17alpha-hydroxyprogesterone (lyase reaction, pH 7.4, 37°C, presence of cytochrome b5); 0.0037 s-1 for pregnenolone (17alpha-hydroxylation, pH 7.4, 37°C); 0.0059 s-1 for 17alpha-hydroxypregnenolone (lyase reaction, pH 7.4, 37°C); 0.0064 s-1 for progesterone (16alpha-hydroxylation, pH 7.4, 37°C); 0.0071 s-1 for 17alpha-hydroxypregnenolone (lyase reaction, pH 7.4, 37°C, presence of cytochrome b5); 0.025 s-1 for progesterone (16alpha-hydroxylation, pH 7.4, 37°C, presence of cytochrome b5); 0.045 s-1 for pregnenolone (lyase reaction, pH 7.4, 37°C, presence of cytochrome b5); 0.086 s-1 for progesterone (17alpha-hydroxylation, pH 7.4, 37°C); 0.11 s-1 for pregnenolone (17alpha-hydroxylation, pH 7.4, 37°C, presence of cytochrome b5); 0.17 s-1 for progesterone (17alpha-hydroxylation, pH 7.4, 37°C, presence of cytochrome b5)
kcat/KM: 0.11 mM-1 s-1 for 17alpha-hydroxyprogesterone (lyase reaction, pH 7.4, 37°C); 2.7 mM-1 s-1 for 17alpha-hydroxyprogesterone (lyase reaction, pH 7.4, 37°C, presence of cytochrome b5); 4.7 mM-1 s-1 for progesterone (16alpha-hydroxylation, pH 7.4, 37°C, presence of cytochrome b5); 5.8 mM-1 s-1 for progesterone (16alpha-hydroxylation, pH 7.4, 37°C); 7.4 mM-1 s-1 for pregnenolone (17alpha-hydroxylation, pH 7.4, 37°C); 7.8 mM-1 s-1 for 17alpha-hydroxypregnenolone (lyase reaction, pH 7.4, 37°C, presence of cytochrome b5); 8.9 mM-1 s-1 for progesterone (17alpha-hydroxylation, pH 7.4, 37°C); 9.2 mM-1 s-1 for pregnenolone (lyase reaction, pH 7.4, 37°C, presence of cytochrome b5); 10 mM-1 s-1 for 17alpha-hydroxypregnenolone (lyase reaction, pH 7.4, 37°C); 40 mM-1 s-1 for progesterone (17alpha-hydroxylation, pH 7.4, 37°C, presence of cytochrome b5); 100 mM-1 s-1 for pregnenolone (17alpha-hydroxylation, pH 7.4, 37°C, presence of cytochrome b5)
Names used: P450 17A1

Toren, P.J.; Kim, S.; Pham, S.; Mangalji, A.; Adomat, H.; Guns, E.S.; Zoubeidi, A.; Moore, W.; Gleave, M.E. Anticancer activity of a novel selective CYP17A1 inhibitor in preclinical models of castrate-resistant prostate cancer (2015), Mol. Cancer Ther., 14, 59-69 .
Organisms: Homo sapiens
Inhibitors (-): VT-464 (selective suppression of androgen synthesis through CYP17 lyase inhibition)
Source tissue: LNCaP cell
Application: medicine (inhibitor VT-464 displays selective suppression of androgen synthesis through CYP17 lyase inhibition. VT-464 shows a greater decrease in androgen receptor transactivation than inhibitor abiraterone)